Organism: Arabidopsis thaliana
Source: PlantGSEA

Genes (94):
XTH5, CYP72C1, TMT2, YSL1, CLE16, EXO70H2, NST1, TSD2, THIC, GA3OX1, AT1G02710, LAC2, DUF2, QQS, BLH4, MIR159a, CLE4, LTP3, KCS6, CLE18, MIR159b, TIR1, LACS2, BLH2, VOZ1,
CLE6, GATL10, DUF8, MGT4, ATDUF1, P5CS2, HDG1, CLE26, DUF6, LTP6, MIOX2, RLK1, GRH1, UPS4, AFB2, LAC17, TPS21, GATL5, XTH28, AT1G48800, TPS04, MK, MIPS2, MIPS1, LP1,
ATSTE14B, DOF4.7, MGT6, TT10, AT1G77200, MGT1, AT2G17845, GA2OX8, LAC10, LAC14, IRX12, PHP, LAC7, SHP1, VOZ2, ACS7, LAC11, MYB33, MYB26, LAC5, LAC12, MGT2, ARIA, AT5G01050, HB-7,
POM1, LAC1, MGT9, STE14A, KCS1, SK19, ACS5, DUF 10, DUF9, AFB3, MYBC1, DUF7, LACS1, DUF4, LTP, PARVUS, AT2G40250, TMT1, CER1

Gene list: FILAMENT
PO:0009067 filament
Collection: other
